SLN (sarcolipin)
Signalling relations curated in SPIKE. Organism: Homo sapiens.

- Interacts with: PLN (IP) [PMID 16189514]